Renoprotective effects of the ginger (Zingiber officinale) on Diabetic kidney disease, current knowledge and future direction: a systematic review of animal studies
Renoprotective effects of the ginger (Zingiber officinale) on Diabetic kidney disease, current knowledge and future direction: a systematic review of animal studies. Parisa Veisi, et al. BMC Complement Med Ther. 2022;22:291. PMC9650808, F3

The possible effect of zingiber officinale on gluconeogenesis and lipogenesis in the hepatocyte cell. Ginger reduces hepatic cholesterol production and blood sugar levels via the AMPK pathway
